Reactions and enzymes of one metabolic pathway
1. violaxanthin = neoxanthin
   enzyme: neoxanthin synthase (EC 5.3.99.9)
   note: natural substrates
   ids: KEGG R06948; MetaCyc RXN1F-155; BRENDA BR48546
2. xanthoxin + NAD+ = abscisic aldehyde + NADH + H+
   enzyme: xanthoxin dehydrogenase (EC 1.1.1.288) [Arabidopsis thaliana ABA2]
   note: natural substrates
   ids: KEGG R06954; MetaCyc 1.1.1.288-RXN; SABIO-RK 9218; BRENDA BR48577
3. Neoxanthin <=> 9'-cis-Neoxanthin
   enzyme:  (EC 5.2.1); no enzyme assigned
   note: Judged by the quantitative composition of the equilibrium mixture the naturally occurring |FRAME: CPD-7424| is thermodynamically less stable than |FRAME: CPD1F-135|. It is postulated that a neoxanthin Δ9'-isomerase is present and involved in the biosynthesis of abscisic acid in higher plants |CITS: [10725601]|.; natural substrates
   ids: KEGG R06949; MetaCyc RXN-8074
4. abscisic aldehyde + H2O + O2 = abscisate + H2O2
   enzyme: aldehyde oxidase (EC 1.2.3.1) [Homo sapiens AOX1; Mus musculus Aox1, Aox2, Aox3, Aox4; Arabidopsis thaliana AAO4, GLOX1]; abscisic-aldehyde oxidase (EC 1.2.3.14) [Arabidopsis thaliana AAO3]
   note: natural substrates
   ids: KEGG R06957; MetaCyc 1.2.3.14-RXN; SABIO-RK 8453; BRENDA BR48576
5. 9'-cis-neoxanthin + O2 = 2-cis,4-trans-xanthoxin + (3S,5R,6R)-5,6-dihydroxy-6,7-didehydro-5,6-dihydro-12'-apo-beta-caroten-12'-al
   enzyme: 9-cis-epoxycarotenoid dioxygenase (EC 1.13.11.51) [Arabidopsis thaliana NCED2, NCED3, NCED5, NCED6, NCED9]
   note: natural substrates
   ids: KEGG R06952; MetaCyc RXN-698; BRENDA BR48574
Gene names in square brackets are Swiss-Prot proteins with that EC number.

Pathway: abscisic acid biosynthesis (MetaCyc pathway; reactions matched in BKMS-react)